PF-562271
Type: synthetic organic

Targets:
1. aurora kinase A [AURKA] (inhibitor, inhibition; pIC50 6.8; human; PMID 18339875)
2. fms related receptor tyrosine kinase 3 [FLT3] (inhibitor, inhibition; pIC50 7.0; human; PMID 18339875)
3. protein tyrosine kinase 2 [PTK2] (inhibitor, inhibition; pIC50 8.8; human; PMID 18339875)
4. protein tyrosine kinase 2 beta [PTK2B] (inhibitor, inhibition; pIC50 7.9; human; PMID 18339875)